RHEA:72015: malate + 6 malonyl-CoA + acetyl-CoA + 2 AH2 + 2 S-adenosyl-L-methionine + 5 NADPH + 9 H(+) = trihazone A + 2 A + 2 S-adenosyl-L-homocysteine + 6 CO2 + 5 NADP(+) + 7 CoA + 6 H2O

Left side:
- malate [malate(2−)]: CHEBI:15595; formula C4H4O5, charge -2; SMILES O=C([O-])CC(O)C(=O)[O-]
- acetyl-CoA [acetyl-CoA(4−)]: CHEBI:57288; formula C23H34N7O17P3S, charge -4; SMILES CC(=O)SCCNC(=O)CCNC(=O)[C@H](O)C(C)(C)COP(=O)([O-])OP(=O)([O-])OC[C@H]1O[C@@H](n2cnc3c(N)ncnc32)[C@H](O)[C@@H]1OP(=O)([O-])[O-]
- 6 x malonyl-CoA [malonyl-CoA(5−)]: CHEBI:57384; formula C24H33N7O19P3S, charge -5; SMILES CC(C)(COP(=O)([O-])OP(=O)([O-])OC[C@H]1O[C@@H](n2cnc3c(N)ncnc32)[C@H](O)[C@@H]1OP(=O)([O-])[O-])[C@@H](O)C(=O)NCCC(=O)NCCSC(=O)CC(=O)[O-]
- 2 x AH2 [hydrogen donor]: CHEBI:17499; formula H2R, charge 0; SMILES [H]*[H]
- 2 x S-adenosyl-L-methionine [S-adenosyl-L-methionine zwitterion]: CHEBI:59789; formula C15H23N6O5S, charge 1; SMILES C[S+](CC[C@H]([NH3+])C(=O)[O-])C[C@H]1O[C@@H](n2cnc3c(N)ncnc32)[C@H](O)[C@@H]1O
- 5 x NADPH [NADPH(4−)]: CHEBI:57783; formula C21H26N7O17P3, charge -4; SMILES NC(=O)C1=CN([C@@H]2O[C@H](COP(=O)([O-])OP(=O)([O-])OC[C@H]3O[C@@H](n4cnc5c(N)ncnc54)[C@H](OP(=O)([O-])[O-])[C@@H]3O)[C@@H](O)[C@H]2O)C=CC1
- 9 x H(+) [hydron]: CHEBI:15378; formula H, charge 1; SMILES [H+]
Right side:
- trihazone A [trihazone A(2−)]: CHEBI:190400; formula C20H24O6, charge -2; SMILES CCC(C)/C=C/C=C/CC/C=C(\C)C(=O)C1=C([O-])C(CC(=O)[O-])OC1=O
- 2 x A [hydrogen acceptor]: CHEBI:13193; formula R, charge 0; SMILES *
- 2 x S-adenosyl-L-homocysteine [S-adenosyl-L-homocysteine zwitterion]: CHEBI:57856; formula C14H20N6O5S, charge 0; SMILES Nc1ncnc2c1ncn2[C@@H]1O[C@H](CSCC[C@H]([NH3+])C(=O)[O-])[C@@H](O)[C@H]1O
- 6 x CO2 [carbon dioxide]: CHEBI:16526; formula CO2, charge 0; SMILES O=C=O
- 6 x H2O [water]: CHEBI:15377; formula H2O, charge 0; SMILES O
- 5 x NADP(+) [NADP(3−)]: CHEBI:58349; formula C21H25N7O17P3, charge -3; SMILES NC(=O)c1ccc[n+]([C@@H]2O[C@H](COP(=O)([O-])OP(=O)([O-])OC[C@H]3O[C@@H](n4cnc5c(N)ncnc54)[C@H](OP(=O)([O-])[O-])[C@@H]3O)[C@@H](O)[C@H]2O)c1
- 7 x CoA [coenzyme A(4−)]: CHEBI:57287; formula C21H32N7O16P3S, charge -4; SMILES CC(C)(COP(=O)([O-])OP(=O)([O-])OC[C@H]1O[C@@H](n2cnc3c(N)ncnc32)[C@H](O)[C@@H]1OP(=O)([O-])[O-])[C@@H](O)C(=O)NCCC(=O)NCCS
Reaction SMILES (left to right): O=C([O-])CC(O)C(=O)[O-].CC(C)(COP(=O)([O-])OP(=O)([O-])OC[C@H]1O[C@@H](N2C=NC3=C2N=CN=C3N)[C@H](O)[C@@H]1OP(=O)([O-])[O-])[C@@H](O)C(=O)NCCC(=O)NCCSC(=O)CC(=O)[O-].CC(C)(COP(=O)([O-])OP(=O)([O-])OC[C@H]1O[C@@H](N2C=NC3=C2N=CN=C3N)[C@H](O)[C@@H]1OP(=O)([O-])[O-])[C@@H](O)C(=O)NCCC(=O)NCCSC(=O)CC(=O)[O-].CC(C)(COP(=O)([O-])OP(=O)([O-])OC[C@H]1O[C@@H](N2C=NC3=C2N=CN=C3N)[C@H](O)[C@@H]1OP(=O)([O-])[O-])[C@@H](O)C(=O)NCCC(=O)NCCSC(=O)CC(=O)[O-].CC(C)(COP(=O)([O-])OP(=O)([O-])OC[C@H]1O[C@@H](N2C=NC3=C2N=CN=C3N)[C@H](O)[C@@H]1OP(=O)([O-])[O-])[C@@H](O)C(=O)NCCC(=O)NCCSC(=O)CC(=O)[O-].CC(C)(COP(=O)([O-])OP(=O)([O-])OC[C@H]1O[C@@H](N2C=NC3=C2N=CN=C3N)[C@H](O)[C@@H]1OP(=O)([O-])[O-])[C@@H](O)C(=O)NCCC(=O)NCCSC(=O)CC(=O)[O-].CC(C)(COP(=O)([O-])OP(=O)([O-])OC[C@H]1O[C@@H](N2C=NC3=C2N=CN=C3N)[C@H](O)[C@@H]1OP(=O)([O-])[O-])[C@@H](O)C(=O)NCCC(=O)NCCSC(=O)CC(=O)[O-].CC(=O)SCCNC(=O)CCNC(=O)[C@H](O)C(C)(C)COP(=O)([O-])OP(=O)([O-])OC[C@H]1O[C@@H](N2C=NC3=C2N=CN=C3N)[C@H](O)[C@@H]1OP(=O)([O-])[O-].[H]*[H].[H]*[H].C[S+](CC[C@H]([NH3+])C(=O)[O-])C[C@H]1O[C@@H](N2C=NC3=C2N=CN=C3N)[C@H](O)[C@@H]1O.C[S+](CC[C@H]([NH3+])C(=O)[O-])C[C@H]1O[C@@H](N2C=NC3=C2N=CN=C3N)[C@H](O)[C@@H]1O.NC(=O)C1=CN([C@@H]2O[C@H](COP(=O)([O-])OP(=O)([O-])OC[C@H]3O[C@@H](N4C=NC5=C4N=CN=C5N)[C@H](OP(=O)([O-])[O-])[C@@H]3O)[C@@H](O)[C@H]2O)C=CC1.NC(=O)C1=CN([C@@H]2O[C@H](COP(=O)([O-])OP(=O)([O-])OC[C@H]3O[C@@H](N4C=NC5=C4N=CN=C5N)[C@H](OP(=O)([O-])[O-])[C@@H]3O)[C@@H](O)[C@H]2O)C=CC1.NC(=O)C1=CN([C@@H]2O[C@H](COP(=O)([O-])OP(=O)([O-])OC[C@H]3O[C@@H](N4C=NC5=C4N=CN=C5N)[C@H](OP(=O)([O-])[O-])[C@@H]3O)[C@@H](O)[C@H]2O)C=CC1.NC(=O)C1=CN([C@@H]2O[C@H](COP(=O)([O-])OP(=O)([O-])OC[C@H]3O[C@@H](N4C=NC5=C4N=CN=C5N)[C@H](OP(=O)([O-])[O-])[C@@H]3O)[C@@H](O)[C@H]2O)C=CC1.NC(=O)C1=CN([C@@H]2O[C@H](COP(=O)([O-])OP(=O)([O-])OC[C@H]3O[C@@H](N4C=NC5=C4N=CN=C5N)[C@H](OP(=O)([O-])[O-])[C@@H]3O)[C@@H](O)[C@H]2O)C=CC1.[H+].[H+].[H+].[H+].[H+].[H+].[H+].[H+].[H+]>>CCC(C)/C=C/C=C/CC/C=C(\C)C(=O)C1=C([O-])C(CC(=O)[O-])OC1=O.*.*.NC1=NC=NC2=C1N=CN2[C@@H]1O[C@H](CSCC[C@H]([NH3+])C(=O)[O-])[C@@H](O)[C@H]1O.NC1=NC=NC2=C1N=CN2[C@@H]1O[C@H](CSCC[C@H]([NH3+])C(=O)[O-])[C@@H](O)[C@H]1O.O=C=O.O=C=O.O=C=O.O=C=O.O=C=O.O=C=O.NC(=O)C1=CC=C[N+]([C@@H]2O[C@H](COP(=O)([O-])OP(=O)([O-])OC[C@H]3O[C@@H](N4C=NC5=C4N=CN=C5N)[C@H](OP(=O)([O-])[O-])[C@@H]3O)[C@@H](O)[C@H]2O)=C1.NC(=O)C1=CC=C[N+]([C@@H]2O[C@H](COP(=O)([O-])OP(=O)([O-])OC[C@H]3O[C@@H](N4C=NC5=C4N=CN=C5N)[C@H](OP(=O)([O-])[O-])[C@@H]3O)[C@@H](O)[C@H]2O)=C1.NC(=O)C1=CC=C[N+]([C@@H]2O[C@H](COP(=O)([O-])OP(=O)([O-])OC[C@H]3O[C@@H](N4C=NC5=C4N=CN=C5N)[C@H](OP(=O)([O-])[O-])[C@@H]3O)[C@@H](O)[C@H]2O)=C1.NC(=O)C1=CC=C[N+]([C@@H]2O[C@H](COP(=O)([O-])OP(=O)([O-])OC[C@H]3O[C@@H](N4C=NC5=C4N=CN=C5N)[C@H](OP(=O)([O-])[O-])[C@@H]3O)[C@@H](O)[C@H]2O)=C1.NC(=O)C1=CC=C[N+]([C@@H]2O[C@H](COP(=O)([O-])OP(=O)([O-])OC[C@H]3O[C@@H](N4C=NC5=C4N=CN=C5N)[C@H](OP(=O)([O-])[O-])[C@@H]3O)[C@@H](O)[C@H]2O)=C1.CC(C)(COP(=O)([O-])OP(=O)([O-])OC[C@H]1O[C@@H](N2C=NC3=C2N=CN=C3N)[C@H](O)[C@@H]1OP(=O)([O-])[O-])[C@@H](O)C(=O)NCCC(=O)NCCS.CC(C)(COP(=O)([O-])OP(=O)([O-])OC[C@H]1O[C@@H](N2C=NC3=C2N=CN=C3N)[C@H](O)[C@@H]1OP(=O)([O-])[O-])[C@@H](O)C(=O)NCCC(=O)NCCS.CC(C)(COP(=O)([O-])OP(=O)([O-])OC[C@H]1O[C@@H](N2C=NC3=C2N=CN=C3N)[C@H](O)[C@@H]1OP(=O)([O-])[O-])[C@@H](O)C(=O)NCCC(=O)NCCS.CC(C)(COP(=O)([O-])OP(=O)([O-])OC[C@H]1O[C@@H](N2C=NC3=C2N=CN=C3N)[C@H](O)[C@@H]1OP(=O)([O-])[O-])[C@@H](O)C(=O)NCCC(=O)NCCS.CC(C)(COP(=O)([O-])OP(=O)([O-])OC[C@H]1O[C@@H](N2C=NC3=C2N=CN=C3N)[C@H](O)[C@@H]1OP(=O)([O-])[O-])[C@@H](O)C(=O)NCCC(=O)NCCS.CC(C)(COP(=O)([O-])OP(=O)([O-])OC[C@H]1O[C@@H](N2C=NC3=C2N=CN=C3N)[C@H](O)[C@@H]1OP(=O)([O-])[O-])[C@@H](O)C(=O)NCCC(=O)NCCS.CC(C)(COP(=O)([O-])OP(=O)([O-])OC[C@H]1O[C@@H](N2C=NC3=C2N=CN=C3N)[C@H](O)[C@@H]1OP(=O)([O-])[O-])[C@@H](O)C(=O)NCCC(=O)NCCS.[H]O[H].[H]O[H].[H]O[H].[H]O[H].[H]O[H].[H]O[H]
Status: approved, chemically balanced.

Enzymes curated in Swiss-Prot (2 proteins, 1 organisms):
- Trichoderma harzianum (Hypocrea lixii): thnE, Trans-enoyl reductase thnE (A0A0F9XJT1; physiological direction left-to-right; experimental; PMID:33570538); thnA, Hybrid PKS-NRPS synthetase thnA (A0A0G0AID6; physiological direction left-to-right; experimental; PMID:33570538)

Literature: PMID:33570538
